Pathway figure: Biochemical pathway of ganglioside catabolism
Paper: Increased catabolism and decreased unsaturation of ganglioside in patients with inflammatory bowel disease. John J Miklavcic, et al. World J Gastroenterol. 2015 Sep 21;21(35):10080-10090. PMC4572789, F1

Caption: Biochemical pathway of ganglioside catabolism. Pathway of ganglioside catabolism adapted from Miklavcic et al[]. A-series gangliosides are highlighted in the upper boxed area and b-series gangliosides are highlighted in the lower boxed area. Enzyme catalyzing specific metabolic processes are adjacent to respective arrows. Cer: Ceramide; HEXA: Beta-hexosaminidase A; NEU3: Sialidase-3.
